Smad4: gatekeeper gene in head and neck squamous cell carcinoma
Smad4: gatekeeper gene in head and neck squamous cell carcinoma             . Murray Korc. J Clin Invest. 2009 Nov 2;119(11):3208-3211. PMC2769198, F2

As shown by Bornstein et al. in their study in this issue of the JCI (), attenuated Smad4 levels in HNSCC lead to genomic instability, upregulation of phosphorylated R-Smad3 (R-Smad3-PP), excessive Ras activation (through overexpression or mutation), increased production of TGF-βs, and enhanced inflammation. In theory, oncogenic Ras can enhance Smad4 degradation (red line), and ligands such as EGF or HGF can activate the Ras/MAKP pathway to further modulate Smad4 function. The net result is altered transcriptional regulation of numerous genes leading to enhanced cancer spread and metastasis.

Automatic matches of the figure's words to Mus musculus gene names (unchecked): ras, Smad4, Hgf, Egf
